# VIBHAR_07005 - Vibrionales

Organism: Vibrionales
Source: RegPrecise 3
Regulator type: Transcription factor
Genomes: Vibrio parahaemolyticus RIMD 2210633 (3 genes); Photobacterium profundum SS9 (3 genes); Vibrio shilonii AK1 (3 genes); Vibrio splendidus LGP32 (3 genes); Vibrio harveyi ATCC BAA-1116 (3 genes)
Most common sites: TAGTGTTATACATATATATAACACCA, TGGTGTTATATATCACTATAACAGTA, AGGTGTTATACATATATATAACACCA, TAGTGTTATACACATGTATATCACCA, TGGTGTTATACATATATATAACACCA

Regulated gene orthologs, most conserved first:
- VIBHAR_07005 (Transcriptional regulator, GntR family): 5 of 5 genomes (VPA0034, PBPRA2039, VSAK1_22894, VS_II1187, VIBHAR_07005)
- XAC1547 (ABC transporter, ATP-binding protein): 5 of 5 genomes (VPA0033, PBPRA2038, VSAK1_22899, VS_II1188, VIBHAR_07006)
- XAC1546 (ABC transporter, permease protein): 5 of 5 genomes (VPA0032, PBPRA2037, VSAK1_22904, VS_II1189, VIBHAR_07007)

Biological process: Multidrug resistance; Multidrug efflux
Regulator family: GntR/Others
